(Gal)2 (GlcNAc)2 (LFuc)1
KEGG glycan G06896

Properties
  Mass: 894.8
  Composition: (Gal)2 (GlcNAc)2 (LFuc)1

Cross-references
  CCSD
  GlyTouCan: G75016TO
  JCGGDB: JCGG-STR012796
